epichloenin A biosynthetic gene cluster from Epichloe festucae (MIBiG BGC0001251)

Organism: Epichloe festucae (NCBI taxon 35717)
Biosynthetic class: NRPS, Type I
Locus: JN132407.1
Annotation: completeness unknown, quality questionable.

Compounds
- epichloenin A

Genes, in cluster order
- sidN (AET13879.1; 4690 aa, + strand): epichloenin A synthetase. predicted role: biosynthetic; domain order AMP-binding - Condensation_DCL - AMP-binding - PKS_PP - Condensation_DCL - AMP-binding - PP-binding - Condensation_DCL - PP-binding - Condensation_DCL - PP-binding - Condensation_DCL

Assembly line
Modules named Unk have no recorded position, so they may be out of order or listed twice.
Module Unk01 on sidN (NRPS type1): adenylation selecting glycine [Structure-based inference [PMID 23658520]]
Module Unk02 on sidN (NRPS type1): adenylation selecting glutamine [Structure-based inference [PMID 23658520]]
Module Unk03 on sidN (NRPS type1): adenylation selecting N5-trans-anhydromevalonyl-N5-hydroxyornithine [Structure-based inference; Knock-out studies]

References: PMID 23658520